Regulation by TREX1

Organism: Homo sapiens
Source: Reactome R-HSA-3248023

Three prime repair exonuclease 1 (TREX1) is a DNase type III enzyme, which targets and digests unpaired nucleotides on ssDNA and dsDNA ends through a 3'to 5' exonuclease activity (Perrino FW et al. 1994; de Silva U et al. 2007; Lehtinen DA et al. 2008; Fye JM et al 2011). TREX1 is an endoplasmic reticulum (ER)-associated protein, which is anchored to ER membrane via the C-terminal transmembrane domain (Chowdhury D et al. 2006; Richards A et al. 2007; Stetson DB et al. 2009). TREX1 has been implicated in innate immune responses against self (damaged or retrotransposons-derived DNA) and retroviral-derived DNA (Stetson DB et al. 2009; Yan N et al. 2010; Hasan M et al. 2012). TREX1 deficiency in human and mouse cells led to accumulation of cytosolic DNA which resulted in a continual activation of cytosolic DNA-sensors. In addition, cells lacking TREX1 function were less susceptible to infection with different types of RNA viruses (Yan N et al. 2010; Hasan M et al. 2012).Thus, the physiological role of the exonuclease TREX1 is to digest cytosolic host DNA to avoid autoimmunity. Loss-of-function mutations in the gene encoding human TREX1 are associated with several autoimmune diseases (Aicardi-Goutieres syndrome (AGS), familial chilblain lupus (FCL), systemic lupus erythematosus (SLE)) that result in increased levels of interferon and circulating antibodies to DNA (Crow YJ et al. 2006; Rice G et al. 2007; Lee-Kirsch MA et al. 2007). During infection with human immunodeficiency virus (HIV) or other RNA viruses, TREX1 activity may inhibit the innate immune responses by processing viral DNA generated during reverse transcription (Yan N et al. 2010; Hasan M et al. 2012). It's not yet known whether TREX1 is also involved in regulation of host responses to DNA viruses.
Detection of nucleic acids is known to launch signaling cascades leading to induction of type I interferons, which in turn orchestrate an immune response that involves the expression of hundreds of interferon-stimulated genes (ISGs). It is interesting to note that interferon(IFN)-independent activation of a subset of ISGs was detected in mouse and human cells lacking functional TREX1 (Hasan M et al. 2012). Hasan et al. have also observed that TREX1-deficiency resulted in an increased lysosomal compartment. Trex1 was found to control mTORC1 activity in mouse embryonic fibroblasts (MEF), which in turn negatively regulates translocation of transcription factor EB (TFEB) to the nucleus thereby controlling lysosomal biogenesis (Hasan M et al. 2012; Roczniak-Ferguson A et al. 2012). The authors linked the altered lysosomal compartment to innate immune responses by suggesting that lysosomal biogenesis (regulated by TFEB and mTORC1) acted upstream of IFN-independent ISG expression (regulated by IRF3 and IRF7) (Hasan M et al. 2012).
PMID: 16818237, 8206943, 17660818, 17293595, 18805785, 20871604, 22692423, 18724932, 16845398, 17357087, 17660820, 21808053, 23160154

Part of: Regulation of innate immune responses to cytosolic DNA

Steps in order:

Reaction 1: TREX1 binds retroviral-derived DNA
Reaction: TREX1 dimer [endoplasmic reticulum membrane] + 4 Mg2+ [cytosol] + 2 viral DNA with 3' sticky ends [cytosol] => TREX1:viral DNA [endoplasmic reticulum membrane]
TREX1 was shown to bind and degrade the HIV DNA fragments, which were generated during reverse transcription in HIV-infected human cells (Yan N et al. 2010). Other studies showed that TREX1 may regulate host responses to infection with several different types of RNA viruses (Hasan M et al. 2012). TREX1 is thought to clear viral derived DNA from the cytoplasm and thereby inhibit the activation of cytosolic DNA sensors (Yan N et al. 2010; Hasan M et al. 2012).
Structural studies of the human and mouse TREX proteins revealed the dimeric nature of the TREX family exonucleases (Brucet M et al. 2007; de Silva U et al. 2007, 2009; Perrino FW et al. 2005; Bailey SL et al 2012). Besides, the stable TREX1 dimer was purified from bacterial cells expressing affinity-tagged human TREX1 proteins (Orebaugh CD et al. 2011).Comparative structural analysis of wild type (wt) and natural mutant variants of TREX1 in complex with ssDNA provided some insights into mechanism of the TREX1 exonuclease activity (Bailey SL et al 2012). The reaction begins with the binding of metal ions and DNA substrate in the enzyme active site, which results in the transition of catalytic histidine residue H195 from a disordered to an ordered state. The distance between two divalent metal ions is also essential for catalytic activity. The authors proposed a mechanism where the two protomers in TREX1 dimer alternate back and forth between active and resting states as they degrade substrate. The activity status is mediated by the dual conformation of H195, which is coordinated with the shift of the metal ion from 3.1 A when H195 is out of the active site (resting) to 3.6 A when H195 moves into the active site (active) (Bailey SL et al 2012). In addition, the structures of the TREX1 mutant proteins (dominant D200H, D200N and D18N homodimer mutants derived from AGS and FCL patients, as well as the recessive V201D mutant) provided insight into the dysfunction relating to human diseases (Bailey SL et al. 2012). The comparative analysis of the exonuclease activity of the dominant mutant TREX1 proteins (homo- and heterodimers generated from wt- and mutant TREX1 monomers) are in agreement with findings of Bailey et al.(Lehtinen DA et al. 2008; Fye JM et al. 2011; Bailey SL et al. 2012).
Where:
  TREX1 dimer = complex of 2 TREX1
  viral DNA with 3' sticky ends = complex of viral minus strand DNA with sticky 3' end, viral plus strand DNA with sticky 3' end
  TREX1:viral DNA = complex of TREX1 dimer, 4 Mg2+, 2 viral DNA with 3' sticky ends
PMID: 17355961, 21937424, 15661738, 19321497, 17293595, 18805785, 20871604, 22071149, 21808053, 23160154
Leads to: step 2

Reaction 2: Viral DNA cleavage by TREX1
Reaction: TREX1:viral DNA [endoplasmic reticulum membrane] + H2O [cytosol] => dCMP [cytosol] + TREX1 dimer [endoplasmic reticulum membrane] + TMP [cytosol] + dAMP [cytosol] + dGMP [cytosol]
Catalyst: TREX1:viral DNA [endoplasmic reticulum membrane], 3'-5' exonuclease activity (active unit: TREX1 dimer)
TREX1 digests unpaired nucleotides on ssDNA and dsDNA ends through a 3' to 5' exonuclease activity (Perrino FW et al. 1994; de Silva U et al. 2007; Lehtinen DA et al. 2008; Fye JM et al 2011). Upon viral infection the TREX1-deficient human and mouse cells were found to be more resistant to different types of RNA viruses, suggesting that TREX1 activity may inhibit the host innate immune responses by clearing viral DNA generated during reverse transcription (Yan N et al. 2010; Hasan M et al. 2012).
Where:
  dCMP = 2'-deoxycytosine 5'-monophosphate(2-)
  TMP = dTMP(2-)
  dAMP = 2'-deoxyadenosine 5'-monophosphate(2-)
  dGMP = 2'-deoxyguanosine 5'-monophosphate(2-)
PMID: 8206943, 17293595, 18805785, 20871604, 21808053

Genes (1): TREX1